# Cyclin-D1-binding protein 1 (gene CCNDBP1, UniProt O95273, HMDBP09058, locus 15q14-q15); also called Grap2 and cyclin-D-interacting protein, Human homolog of Maid

Organism: Homo sapiens
Location: Nucleus; Cytoplasm
General function: Involved in protein binding
Specific function: May negatively regulate cell cycle progression. May act at least in part via inhibition of the cyclin-D1/CDK4 complex, thereby preventing phosphorylation of RB1 and blocking E2F- dependent transcription

## Associated metabolites
Sodium

## References
PMID 14702039, PMID 15489334, PMID 10931946, PMID 16303743, PMID 10854051, PMID 10915743, PMID 10801854, PMID 11118353, PMID 15887118, PMID 17131381, PMID 17621266